GntR - Corynebacteriaceae
Corynebacteriaceae, RegPrecise 3

Biological process: Gluconate utilization
Effector: Gluconate
Regulator family: GntR/Others
Regulator type: Transcription factor
Regulation mode: repressor, activator
Genomes: Corynebacterium efficiens YS-314 (9 genes); Corynebacterium glutamicum ATCC 13032 (11 genes); Corynebacterium aurimucosum ATCC 700975 (1 genes)
Most common sites: AATGGTAATCACATT, TATGATATTACCATT, TTTGGTAATACTTTT, AATGATATTACCTTT, ATAGATCATACTATT, AAAGGTGACACTATT

Regulated gene orthologs, most conserved first:
- gntK (Gluconokinase (EC 2.7.1.12)): 3 of 3 genomes (CE2384, cg2732, cauri_0619)
- tkt (Transketolase (EC 2.2.1.1)): 2 of 3 genomes (CE1694, cg1774)
- tal (Transaldolase (EC 2.2.1.2)): 2 of 3 genomes (CE1695, cg1776)
- zwf (Glucose-6-phosphate 1-dehydrogenase (EC 1.1.1.49)): 2 of 3 genomes (CE1696, cg1778)
- opcA (Glucose-6-P dehydrogenase subunit): 2 of 3 genomes (CE1697, cg1779)
- devB (6-phosphogluconolactonase (EC 3.1.1.31)): 2 of 3 genomes (CE1698, cg1780)
- gntR (Gluconate utilization transcriptional regulator GntR, GntR family): 2 of 3 genomes (CE2422, cg2783)
- gnd (6-phosphogluconate dehydrogenase, decarboxylating (EC 1.1.1.44)): 2 of 3 genomes (CE1588, cg1643)
- gntP (Gluconate permease): 2 of 3 genomes (CE0611, cg3216)
- ptsS (Sucrose-specific PTS system, IIBC component): 1 of 3 genomes (cg2925)
- ptsG (Glucose-specific PTS system, IIABC component): 1 of 3 genomes (cg1537)
